Prostaglandin H2 (cpd00336) in ModelSEED biochemistry

formula C20H31O5, charge -1, mass 351.0; SMILES CCCCC[C@H](O)/C=C/[C@@H]1[C@@H](C/C=C\CCCC(=O)[O-])[C@@H]2C[C@H]1OO2; InChIKey YIBNHAJFJUQSRA-YNNPMVKQSA-M

Synonyms: (5Z)-7-{(1R,4S,5R,6R)-6-[(1E,3S)-3-hydroxyoct-1-en-1-yl]-2,3-dioxabicyclo[2.2.1]hept-5-yl}hept-5-enoate; (5Z, 13E)-(15S)-9alpha,11alpha-epidioxy-15-hydroxyprosta-5,13-dienoate; (5Z,13E)-(15S)-9alpha,11alpha-Epidioxy-15-hydroxyprosta-5,13- dienoate; (5Z,13E)-(15S)-9alpha,11alpha-Epidioxy-15-hydroxyprosta-5,13-dienoate; (5Z,13E)-(15S)-9alpha,11alpha-epidioxy-15-hydroxyprosta-5,13-dienoate; (5Z,13E,15S)-9alpha,11alpha-Epidioxy-15-hydroxyprosta-5,13-dienoate; (5Z,13E,15S)-9alpha,11alpha-epidioxy-15-hydroxyprosta-5,13-dienoate; (5Z,9alpha,11alpha,13E,15S)-9,11-Epidioxy-15-hydroxy-prosta-5,13-dienoate

KEGG C00427; MetaCyc PROSTAGLANDIN-H2; ChEBI 57405; BiGG prostgh2

Formed in:
- 2 O2 + Arachidonate + AH2 <=> H2O + Prostaglandin H2 + A (rxn06021, EC 1.14.99.1)
- 2 O2 + Arachidonate + Donor-H2 <=> H2O + Prostaglandin H2 + Acceptor (rxn20620, EC 1.14.99.1)
- Prostaglandin H2 [inside] <=> Prostaglandin H2 [outside] (rxn31829)
- 2 O2 + 2 H+ + Arachidonate + Donor-H2 <=> H2O + Prostaglandin H2 + Sulfur-Acceptors (rxn49567)
- 2 H+ + PGG2 + Donor-H2 <=> H2O + Prostaglandin H2 + Sulfur-Acceptors (rxn51567)
Consumed in:
- O2 + 2 Prostaglandin H2 <=> 2 PGG2 (rxn00053, EC 1.14.99.1)
- Prostaglandin H2 => Dinoprostone (rxn01622, EC 5.3.99.3)
- Prostaglandin H2 => Prostaglandin D2 (rxn01623, EC 5.3.99.2)
- Prostaglandin H2 => PGI2 (rxn01624, EC 5.3.99.4)
- Prostaglandin H2 <=> Thromboxane A2 (rxn01625, EC 5.3.99.5)
- 2 H+ + Prostaglandin H2 + A <=> PGF2a + AH2 (rxn06146)
- H2O + Prostaglandin H2 + A <=> PGG2 + AH2 (rxn14018, EC 1.14.99.1)
- Prostaglandin H2 + AH2 <=> PGF2a + A (rxn15318)
- Prostaglandin H2 + trdrd <=> PGF2a + trdox (rxn16348, EC 1.11.1.20)
- Prostaglandin H2 + Red-Thioredoxin <=> PGF2a + Ox-Thioredoxin (rxn22405, EC 1.11.1.20)
- H+ + Prostaglandin H2 <=> (5Z,13E)-(15S)-11-alpha,15-dihydroxy-9-oxoprosta-5,13-dienoate (rxn28092, EC 5.3.99.3)
- H2O + Prostaglandin H2 + Acceptor <=> PGG2 + Donor-H2 (rxn48559)
- Prostaglandin H2 + thioredoxin-dithiol <=> PGF2a + trdox (rxn49816)
- NADPH + H+ + Prostaglandin H2 => NADP + PGF2a (rxn52059)
- Prostaglandin H2 <=> H+ + Malonaldehyde + 12(S)-HHT (rxn52664)
- O2 + Prostaglandin H2 + reduced [NADPH--hemoprotein reductase] <=> H2O + H+ + 19-hydroxyprostaglandin H2 + oxidized [NADPH--hemoprotein reductase] (rxn52688)